Organism: Homo sapiens

Complexes listed under this subunit:
[this subunit], NPTN [PDB; PDB:6a69]

Subunit: ATP2B1